TFTC complex (TATA-binding protein-free TAF-II-containing complex) 1

Organism: Homo sapiens

Subunits:
Ataxin-7 (ATXN7, UniProt O15265). Acts as component of the STAGA transcription coactivator-HAT complex. Mediates the interaction of STAGA complex with the CRX and is involved in CRX-dependent gene activation. Necessary for microtubule cytoskeleton stabilization.
Histone acetyltransferase KAT2A (KAT2A, UniProt Q92830), EC 2.3.1.48. Functions as a histone acetyltransferase (HAT) to promote transcriptional activation. Acetylation of histones gives a specific tag for epigenetic transcription activation. Has significant histone acetyltransferase activity with core histones, but not with nucleosome core particles. In case of HIV-1 infection, it is recruited by the viral protein Tat. Regulates Tat's transactivating activity and may help inducing chromatin remodeling of proviral genes. Component of the ATAC complex, a complex with histone acetyltransferase activity on histones H3 and H4.
Splicing factor 3B subunit 3 (SF3B3, UniProt Q15393). Subunit of the splicing factor SF3B required for 'A' complex assembly formed by the stable binding of U2 snRNP to the branchpoint sequence (BPS) in pre-mRNA. Sequence independent binding of SF3A/SF3B complex upstream of the branch site is essential, it may anchor U2 snRNP to the pre-mRNA. May also be involved in the assembly of the 'E' complex. Belongs also to the minor U12-dependent spliceosome, which is involved in the splicing of rare class of nuclear pre-mRNA intron.
Transcription initiation protein SPT3 homolog (SUPT3H, UniProt O75486). Probable transcriptional activator.
Transcriptional adapter 3 (TADA3, UniProt O75528). Functions as a component of the PCAF complex. The PCAF complex is capable of efficiently acetylating histones in a nucleosomal context. The PCAF complex could be considered as the human version of the yeast SAGA complex. Also known as a coactivator for p53/TP53-dependent transcriptional activation. Component of the ATAC complex, a complex with histone acetyltransferase activity on histones H3 and H4.
Transcription initiation factor TFIID subunit 10 (TAF10, UniProt Q12962). TAFs are components of the transcription factor IID (TFIID) complex, PCAF histone acetylase complex and TBP-free TAFII complex (TFTC). TIIFD is a multimeric protein complex that plays a central role in mediating promoter responses to various activators and repressors.
Transcription initiation factor TFIID subunit 12 (TAF12, UniProt Q16514). TAFs are components of the transcription factor IID (TFIID) complex, PCAF histone acetylase complex and TBP-free TAFII complex (TFTC). TAFs components-TIIFD are essential for mediating regulation of RNA polymerase transcription.
Transcription initiation factor TFIID subunit 2 (TAF2, UniProt Q6P1X5). Transcription factor TFIID is one of the general factors required for accurate and regulated initiation by RNA polymerase II. TFIID is a multimeric protein complex that plays a central role in mediating promoter responses to various activators and repressors. It requires core promoter-specific cofactors for productive transcription stimulation. TAF2 stabilizes TFIID binding to core promoter.
Transcription initiation factor TFIID subunit 4 (TAF4, UniProt O00268). Makes part of TFIID is a multimeric protein complex that plays a central role in mediating promoter responses to various activators and repressors. Potentiates transcriptional activation by the AF-2S of the retinoic acid, vitamin D3 and thyroid hormone
Transcription initiation factor TFIID subunit 5 (TAF5, UniProt Q15542). TAFs are components of the transcription factor IID (TFIID) complex, PCAF histone acetylase complex and TBP-free TAFII complex (TFTC). TAFs components-TIIFD are essential for mediating regulation of RNA polymerase transcription. TAF5/TAFII100 interacts strongly with the histone H4-related TAF6/TAFII80 and the histone H3-related TAF9/TAFII31, as well as a stable complex comprised of both TAF5/TAFII80 and TAF6/TAFII31. Apparently weaker interactions of TAF5/TAFII100 with TBP, TAF1/TAFII250, TAF11/TAFII28, and TAF12/TAFII20, but not TAF7/TAFII55, also have been observed.
TAF5-like RNA polymerase II p300/CBP-associated factor-associated factor 65 kDa subunit 5L (TAF5L, UniProt O75529). Functions as a component of the PCAF complex. The PCAF complex is capable of efficiently acetylating histones in a nucleosomal context. The PCAF complex could be considered as the human version of the yeast SAGA complex.
Transcription initiation factor TFIID subunit 6 (TAF6, UniProt P49848). TAFs are components of the transcription factor IID (TFIID) complex, PCAF histone acetylase complex and TBP-free TAFII complex (TFTC). TIIFD is multimeric protein complex that plays a central role in mediating promoter responses to various activators and repressors.
TAF6-like RNA polymerase II p300/CBP-associated factor-associated factor 65 kDa subunit 6L (TAF6L, UniProt Q9Y6J9). Functions as a component of the PCAF complex. The PCAF complex is capable of efficiently acetylating histones in a nucleosomal context. The PCAF complex could be considered as the human version of the yeast SAGA complex.
Transcription initiation factor TFIID subunit 7 (TAF7, UniProt Q15545). Functions as a component of the DNA-binding general transcription factor complex TFIID, a multimeric protein complex that plays a central role in mediating promoter responses to various activators and repressors. Present in both of the previously described TFIID species which either lack or contain TAFII30 (TFIID alpha and TFIID beta respectively).
Transcription initiation factor TFIID subunit 9 (TAF9, UniProt Q16594). Essential for cell viability. TAF9 and TAF9B are involved in transcriptional activation as well as repression of distinct but overlapping sets of genes. May have a role in gene regulation associated with apoptosis. TAFs are components of the transcription factor IID (TFIID) complex, the TBP-free TAFII complex (TFTC), the PCAF histone acetylase complex and the STAGA transcription coactivator-HAT complex. TFIID or TFTC are essential for the regulation of RNA polymerase II-mediated transcription.
Transformation/transcription domain-associated protein (TRRAP, UniProt Q9Y4A5). Adapter protein, which is found in various multiprotein chromatin complexes with histone acetyltransferase activity (HAT), which gives a specific tag for epigenetic transcription activation. Component of the NuA4 histone acetyltransferase complex which is responsible for acetylation of nucleosomal histones H4 and H2A. Plays a central role in MYC transcription activation, and also participates in cell transformation by MYC. Required for p53/TP53-, E2F1- and E2F4-mediated transcription activation. Also involved in transcription activation mediated by the adenovirus E1A, a viral oncoprotein that deregulates transcription of key genes. Probably acts by linking transcription factors such as E1A, MYC or E2F1 to HAT complexes such as STAGA thereby allowing transcription activation. Probably not required in the steps following histone acetylation in processes of transcription activation. May be required for the mitotic checkpoint and normal cell cycle progression. Component of a SWR1-like complex that specifically mediates the removal of histone H2A.Z/H2AFZ from the nucleosome.